Organism: Homo sapiens

Regulation collected from pathway and interaction resources:
- CREB1 (Cyclic AMP-responsive element-binding protein 1) activates [this gene product] [SPIKE; PMID 18930904]
- SP1 (Transcription factor Sp1) activates [this gene product] [SPIKE; PMID 18930904]
- CREB1 (Cyclic AMP-responsive element-binding protein 1) induces transcription of [this gene product] [ExTRI, GEREDB, NTNU.Curated; PMID 18930904]
- CREM (cAMP-responsive element modulator) induces transcription of [this gene product] [TRRUST, DoRothEA confidence D; PMID 9510963]
- SP1 (Transcription factor Sp1) induces transcription of [this gene product] [ExTRI, GEREDB, TRRUST, DoRothEA confidence D; PMID 18930904]
- Binding partners, no direction known: LDHA [HINT, IntAct; PMID 33961781, 35271311]; LDHB [HINT, IntAct; PMID 33961781, 35271311, 28514442]

Intercellular roles and location: intracellular

Target: LDHC
Identifier: P07864
Protein name: L-lactate dehydrogenase C chain